Immune Reconstitution Following Autologous Hematopoietic Stem Cell Transplantation for Multiple Sclerosis: A Review on Behalf of the EBMT Autoimmune Diseases Working Party
Immune Reconstitution Following Autologous Hematopoietic Stem Cell Transplantation for Multiple Sclerosis: A Review on Behalf of the EBMT Autoimmune Diseases Working Party. Maria Teresa Cencioni, et al. Front Immunol. 2021;12:813957. PMC8846289, F1

Immune reconstitution in MS after HSCT. Thymus-dependent T cell regeneration and immune regulation mediated by T and natural killer (NK) cells constitute the major identified pathways influencing immune reconstitution in patients with MS after HSCT. Thymus-derived CD4 T cells show a new, diverse repertoire and deletion of preexisting CD4 clones. CD8 T cells show an incomplete renewal of TCR repertoire suggesting expansion of residual or regenerated virus-specific clones. Increase of regulatory CD4+FOXP3+, CD8+CD57+T cells, and NK cells and eradication of pro-inflammatory Th17 and Th17-1 cells (MAIT) are observed after HSCT. NK cells induce necrotic cell death in Th17 and Th17-1 cells by the NKG2D pathway, while CD8+CD57+ cells suppress CD4+ T cell proliferation. Anergy is reported on CD8+ T cells that express high levels of CD57, a marker of senescence, and inhibitory effects are exerted by the immune checkpoint inhibitor PD-1. HSC, hematopoietic stem cells; CLP, common lymphocyte progenitor; NK regs, regulatory natural killer CD3-CD56hi. Figure created with BioRender.com.

Possible Homo sapiens genes, matched automatically to the figure's text: MICA, CD4, HLA-DRB1, IFNG
